Pathway: UDP-N-acetyl-alpha-D-glucosamine biosynthesis
Organism: Aedes aegypti (Yellowfever mosquito) (Culex aegypti)

Class: Nucleotide-sugar biosynthesis

Sub-pathway: alpha-D-glucosamine 6-phosphate from D-fructose 6-phosphate
Step 1 of 1: Glucosamine-6-phosphate deaminase, gene Gnpda1, UniProt Q16HW7, EC 3.5.99.6
  alpha-D-glucosamine 6-phosphate + H2O = beta-D-fructose 6-phosphate + NH4(+) [RHEA:12172]
  Location: Cytoplasm
  Function: Catalyzes the reversible conversion of alpha-D-glucosamine 6-phosphate (GlcN-6P) into beta-D-fructose 6-phosphate (Fru-6P) and ammonium ion, a regulatory reaction step in de novo uridine diphosphate-N-acetyl-alpha-D-glucosamine (UDP-GlcNAc) biosynthesis via hexosamine pathway.
  Evidence for the pathway: by similarity
